glucuronoxylan 4-O-methyltransferase
Rhea reaction RHEA:20413

Enzyme classification: EC 2.1.1.112, glucuronoxylan 4-O-methyltransferase
Equation: glucuronoxylan D-glucuronate + n S-adenosyl-L-methionine = glucuronoxylan 4-O-methyl-D-glucuronate + n S-adenosyl-L-homocysteine + n H(+)
Participants:
- glucuronoxylan D-glucuronate: POLYMER:14499; formula H2O(C21H31O18)n, charge (0)(-1)n; polymer of CHEBI:140335
- n x S-adenosyl-L-methionine [S-adenosyl-L-methionine zwitterion]: CHEBI:59789; formula C15H23N6O5S, charge 1; SMILES C[S+](CC[C@H]([NH3+])C(=O)[O-])C[C@H]1O[C@@H](n2cnc3c(N)ncnc32)[C@H](O)[C@@H]1O
- glucuronoxylan 4-O-methyl-D-glucuronate: POLYMER:14500; formula H2O(C22H33O18)n, charge (0)(-1)n; polymer of CHEBI:140336
- n x S-adenosyl-L-homocysteine [S-adenosyl-L-homocysteine zwitterion]: CHEBI:57856; formula C14H20N6O5S, charge 0; SMILES Nc1ncnc2c1ncn2[C@@H]1O[C@H](CSCC[C@H]([NH3+])C(=O)[O-])[C@@H](O)[C@H]1O
- n x H(+) [hydron]: CHEBI:15378; formula H, charge 1; SMILES [H+]
Status: approved, chemically balanced.
Gene Ontology function: GO:0030775 glucuronoxylan 4-O-methyltransferase activity
Cross-references: MetaCyc GLUCURONOXYLAN-4-O-METHYLTRANSFERASE-RXN; KEGG R04332
Comment: Published in: "A methyltransferase involved in the biosynthesis of 4-O-methylglucuronoxylan in etiolated pea epicotyls." Baydoun, E.A.-H., Usta, J.A.-R., Waldron, K.W. and Brett, C.T. J. Plant Physiol. 135 (1989) 81–85.

Enzymes curated in Swiss-Prot (3 proteins, 1 organisms):
- Arabidopsis thaliana (Mouse-ear cress): GXM1, Glucuronoxylan 4-O-methyltransferase 1 (Q6NMK1; experimental; PMID:23045523); GXM3, Glucuronoxylan 4-O-methyltransferase 3 (Q9LQ32; experimental; PMID:23045523); GXM2, Glucuronoxylan 4-O-methyltransferase 2 (Q9T0F7; experimental; PMID:23045523)

Literature: PMID:23045523
